cumene hydroperoxide
Danio rerio, Comparative Toxicogenomics Database, MeSH C007164

Cumene hydroperoxide results in increased expression of mRNA:
- gclc, gpx1a, gstp1.2, prdx1 (PMID 31858786)

Interactions in context:
- NFE2L2A protein affects the reaction [cumene hydroperoxide results in increased expression of GCLC mRNA] (PMID 31858786)
- NFE2L2A protein affects the reaction [cumene hydroperoxide results in increased expression of GPX1A mRNA] (PMID 31858786)
- NFE2L2A protein affects the reaction [cumene hydroperoxide results in increased expression of GSTP1 mRNA] (PMID 31858786)
- NFE2L2A protein affects the reaction [cumene hydroperoxide results in increased expression of PRDX1 mRNA] (PMID 31858786)
- NFE2L2A protein results in decreased susceptibility to cumene hydroperoxide (PMID 31858786)

Effects on cell and tissue processes:
- cumene hydroperoxide results in increased lipid oxidation, in Tissues (PMID 27750016)
- [cumene hydroperoxide results in increased lipid oxidation] which results in increased abundance of Malondialdehyde, in Tissues (PMID 27750016)
